Organism: Homo sapiens
Source: CORUM
Cell line: HEK-293 cell
Purification: coimmunoprecipitation
Reference: PMID 31076518

Subunits (2):
- RAD18 (RAD18 E3 ubiquitin protein ligase): E3 ubiquitin-protein ligase RAD18
- SETD1A (SET domain containing 1A, histone lysine methyltransferase): Histone-lysine N-methyltransferase SETD1A

Complex: RAD18-SETD1A complex
Functions: nucleus; DNA repair
